MNXR102676: PI345P3P 20 4 20 4

Reaction: Pail345p hs 20 4 20 4 + H2O = Pail45p hs 20 4 20 4 + phosphate
Not balanced or not checked.

The same reaction in each source database:
- BiGG PI345P3P_20_4_20_4 (PI345P3P 20 4 20 4): Phosphate + Pail45p hs 20 4 20 4[c] = H2O H2O + Pail345p hs 20 4 20 4[c]
